# SLC22A4
Organism: Homo sapiens
Protein name: Solute carrier family 22 member 4

Ligands in cell-cell communication lists:
Putrescine: listed by MEBOCOST; metabolite transporter
Spermine: listed by MEBOCOST; metabolite transporter